iIS312: *Oxidative phosphorylation
Organism: Trypanosoma cruzi Dm28c
1 reaction and 3 genes.

reaction | equation | compartment | EC | gene rule | PMID
Calcium transport via ABC system | ATP C10H12N5O13P3 [cytosol] + Calcium [extracellular space] + H2O [cytosol] → ADP C10H12N5O10P2 [cytosol] + Calcium [cytosol] + H+ [cytosol] + Phosphate [cytosol] | several | 3.6.3.8 | TCDM_01713 or TCDM_04904 or TCDM_06126 | -